Semaphorin interactions
Bos taurus pathway, WikiPathways WP3151
This pathway was inferred from Homo sapiens pathway WP1907 with a 96.0% conversion rate.
Classified as: signaling pathway

Semaphorins are a large family of cell surface and secreted guidance molecules divided into eight classes on the basis of their structures. They all have an N-terminal conserved sema domain. Semaphorins signal through multimeric receptor complexes that include other proteins such as plexins and neuropilins. Original Pathway at Reactome: http://www.reactome.org/PathwayBrowser/#DB=gk_current&FOCUS_SPECIES_ID=48887&FOCUS_PATHWAY_ID=373755

Interactions (the order is not curated; it follows the arrows of the diagram):
1. RhoA (Mg cofactor):GTP is converted to RhoA (Mg cofactor):GDP + Pi (catalysed by Sema4D:Plexin-B1:p190RhoGAP:Rac:Rnd1; Reactome REACT_19242; p190RhoGAP complexed with Plexin-B1 stimulates GTP hydrolysis by RhoA. The resulting lower levels of Rho-GTP may account for F-actin depolymerization and cytoskeletal rearrangements.; PMID 16188938)
2. ATP + Plexin-B1:ErbB2 + SEMA4D dimer is converted to ADP + SEMA4D:pPlexin-B1:ErbB2 complex (catalysed by Plexin-B1:ErbB2; Reactome REACT_19381; Sema4D binds Plexin-B1 to induce repulsive or attractive effects in neuronal and nonneuronal cells. Plexins constitute a large family of transmembrane proteins that function as receptors for semaphorins and their interaction governs cell adhesion and migration in a variety of tissues. All B-class plexins can interact with the receptor tyrosine kinases Met and ErbB2. Upon binding of Sema4D to plexin-B1, the kinase activity of ErbB2 is increased resulting in tyrosine phosphorylation of both Plexin-B1 and ErbB2. ErbB2 has been shown to mediate Sema4D-induced growth cone collapse in hippocampal neurons by the activation of RhoA via plexinB1 and PDZRhoGEF/LARG. Sequence alignment reveals the presence of 13 conserved tyrosine residues (highly conserved sites 1918, 1953, 2038) but the specific tyrosine residues phosphorylated in the cytoplasmic domain of plexins in response to semaphorin stimulation have not yet been identified.; PMID 18025083, 15210733)
3. RhoA,B,C:GDP + GTP is converted to GDP + RhoA/B/C:GTP (catalysed by Sema4D:Plexin-B1:Rac-Rnd1:LARG/PDZ-RhoGEF; Reactome REACT_19137; The RhoGEFs LARG and PDZ-RhoGEF complexed with Plexin-B1 stimulate the exchange of GDP for GTP on RhoA through their DH and PH domains.; PMID 12730235, 12220504, 15210733)
4. ATP + Smooth muscle/non-muscle myosin II is converted to ADP + Phospho-activated smooth muscle/non-muscle myosin 2 (catalysed by Activated ROCK:RhoA/B/C:GTP; Reactome REACT_19191; Nonmuscle myosin II (NMM2) is an actin-based motor protein that plays a crucial role in a variety of cellular processes, including cell migration, polarity formation, and cytokinesis. NMM2 consists of two myosin heavy chains encoded by MYH9, MYH10 or MYH14 (NMHC-IIA, B and C), two copies of MYL6 essential light chain protein, and two regulatory light chains (MRLCs), MYL9 and MYLC2B. Myosin II activity is stimulated by phosphorylation of MRLC. Diphosphorylation at Thr-19 and Ser-20 increases both actin-activated Mg2+ ATPase activity and the stability of myosin II filaments; monophosphorylation at Ser-20 is less effective. Kinases responsible for the phosphorylation include myosin light chain kinase (MLCK), ROCK kinase, citron kinase, myotonic dystrophy kinase-related CDC42-binding protein kinase, and Zipper-interacting protein (ZIP) kinase. ROCK activity has been shown to regulate MRLC phosphorylation by directly mono- (Amano et al., 1996) or di- (Ueda et al., 2002) phosphorylating MRLC.)
5. ATP + LIM Kinases is converted to ADP + LIM Kinases, phosphorylated (catalysed by Activated ROCK:RhoA/B/C:GTP; Reactome REACT_19282; ROCK I phosphorylates LIMK1 at Thr508 and LIMK2 at Thr505, enhancing the ability of LIMKs to phosphorylate cofilin.; PMID 10652353, 11018042)
6. SEMA4D dimer + ATP + Plexin-B1:Met is converted to ADP + Sema4D:pPlexin-B1:Met (catalysed by Plexin-B1:Met; Reactome REACT_19398; Sema4D binds Plexin-B1 to induce repulsive or attractive effects in neuronal and nonneuronal cells. Plexins constitute a large family of transmembrane proteins that function as receptors for semaphorins and their interaction governs cell adhesion and migration in a variety of tissues. All B-class plexins can interact with the receptor tyrosine kinases Met and ErbB2. The binding of Sema4D to plexin-B1 stimulates the intrinsic tyrosine kinase activity of Met, leading to the phosphorylation of both Plexin-B1 and Met. The phosphorylation of the plexin-B1/Met complex induced by Sema4D is crucial for epithelial cell migration and invasive growth. Sequence alignment reveals the presence of 13 conserved tyrosine residues (highly conserved sites 1918, 1953, 2038), but the specific tyrosine residues phosphorylated in the cytoplasmic domain of plexins in response to semaphorin stimulation have not yet been identified.; PMID 18025083, 12198496)
7. NRP1:PlexinA1-4:FARP2:FYN + Sema3A dimer is converted to FARP2 + Sema3A:Nrp-1:Plexin A:Fyn (Reactome REACT_19173; Although neuropilin-1 is required for Sema-3A action, it is incapable of transmitting a Sema-3A signal to the growth cone interior. The function of Sema-3A is mediated by Plexins. Sema-3A binds with high affinity to Plexin when the latter is complexed with Neuropilin-1. Plexin-A1 is known to act as an R-Ras GAP (GTPase activating protein) when bound by Sema-3A. Plexin's GAP activity is regulated by FARP2 mediated Rac1 activation. Sema-3A binding to neuropilin-1/Plexin-A1 seems to induce a conformational change of plexin-A1 necessary for releasing FARP2. This suggests that neuropilin1 is required not only for ligand binding, but also for signaling, by modulating the interaction of FARP2 with plexin-A1.; PMID 10679438, 16286926)
8. ATP + Sema3A:Nrp-1:Plexin A:Fyn + FES is converted to Sema3A:NRP-1:pPlexin-A:Fyn:Fes + ADP (catalysed by Sema3A:NRP-1:pPlexin-A:Fyn:Fes; Reactome REACT_19420; Sema3A binding to Neuropilin-1:Plexin-A complex results in conformational change of plexin-A and this conformational change permits Fes nonreceptor tyrosine kinase to bind and phosphorylate Plexin-A. The specific tyrosine residues phosphorylated in the cytoplasmic domain of plexins in response to semaphorin stimulation have not yet been identified.)
9. RAC1-GDP + GTP is converted to GDP + RAC1-GTP (catalysed by FARP2; Reactome REACT_19363; Sema3A-mediated dissociation of FARP2 from Plexin-A is followed by activation of Rac1 by the GEF activity of released FARP2. FARP2 is critical for Sema3A-mediated axonal repulsion through two independent downstream signaling pathways. Sema3A mediated disassociation of FARP2 from Plexin-A is followed by activation of Rac by GEF activity of released FARP2, binding of Rnd1 to plexin-A and down regulation of R-Ras by GAP activity of plexin-A.)
10. FARP2 + PIP5K1gamma:Talin-1 is converted to FARP2:PIP5KIgamma + TLN1 (Reactome REACT_19403; Sema3A also mediates integrin inhibition by a mechanism involving PIPKI gamma 661, a phosphatidylinositol kinase that participates in integrin mediated focal adhesion assembly. The binding of talin to beta-integrin is required for integrin activation and is strengthened by PtdIns(4,5)P(2). PIPKI gamma 661, an enzyme that makes PtdIns(4,5)P(2), is targeted to focal adhesions by an association with talin. Sema3A induced dissociation of FARP2 from Plexin-A1 stimulates an interaction between FARP2 and PIPKI gamma 661. FARP2 inhibits PIPK gamma 661's kinase activity, and thus inhibits integrin mediated adhesion.; PMID 16286926, 10934324, 16930978, 12422220)
11. PAK homodimer + Sema3A:Nrp-1:pPlexinA:Fyn:Fes:Rac-1-GTP is converted to Sema3A:Nrp-1:PlexinA:Rac1-GTP:PAK + PAK (Reactome REACT_19269; Plexin-bound Rac1 binds to and stimulates the kinase activity of PAK. PAK dimers are arranged in head-to-tail fashion, in which the catalytic domain binds the kinase inhibitory (KI) domain and is supported by associated PAK-interacting exchange factor (PIX) dimers. Upon Rac1 binding the kinase undergoes conformational change that allows autophosphorylation. Phosphorylation of serine residues disables the KI-domain-kinase interaction and thereby reduces the affinity of PIX.; PMID 11604131)
12. ATP + Sema3A:Nrp-1:PlexinA:Rac1-GTP:PAK is converted to Sema3A:Nrp-1:PlexinA:Rac1-GTP:pPAK + ADP (catalysed by Sema3A:Nrp-1:PlexinA:Rac1-GTP:PAK; Reactome REACT_19197; PAK is autophosphorylated at several sites but S-144 flanking the kinase inhibitor region and T-423 (S-141/T-402 in PAK-gamma) within the catalytic domain are the two conserved sites that regulate the catalytic activity.; PMID 10075701, 11278486)
13. LIMK1 + ATP is converted to LIMK1 + ADP (catalysed by Sema3A:Nrp-1:PlexinA:Rac1-GTP:pPAK; Reactome REACT_19221; LIM-kinase is responsible for the tight regulation of the activity of cofilin (a protein that depolymerizes actin filaments) and thus maintains the balance between actin assembly and disassembly. LIMK is one of the downstream targets of PAK1 and is activated through phosphorylation by PAK1 on T508 within its activation loop.; PMID 11276226, 10559936)
14. pLIMK dimer:HSP-90 + ATP is converted to HSP-90 + Active LIMK1 + ADP (catalysed by pLIMK dimer:HSP-90; Reactome REACT_19168; Binding of Hsp90 to the LIMK proteins protects them from degradation and promotes their dimer formation and transphosphorylation. It is estimated that LIMK1 contains at least 5 phospho-amino acids primarily phospho-serines, in its kinase domain. The positions of these serine residues are not known. Transphosphorylation of these serine residues in LIMK1 increases its stability.; PMID 7848918, 16641196, 17188549)
15. CFL1 + Active LIMK1 + ATP is converted to ADP + pCofilin: Active LIMK-1 (catalysed by Active LIMK1; Reactome REACT_19276; Cofilin is a member of the ADF (actin-depolymerizing factor) protein family, that is involved in regulating actin dynamics in the growth cone. It binds to actin in a one-to-one molar ratio, and stimulates both the severing of actin filaments and depolymerization of actin subunits from the actin filament end. Activated LIMK phosphorylates cofilin on conserved serine 3 (Ser3/S3), located near the actin binding site. After phosphorylation cofilin is inactive and looses its affinity for actin and releases from G-actin monomers. Now the ADP-actin monomers are free and can exchange ADP with cytoplasmic ATP and they are ready for reincorporation at the barbed end of the a growing filament.)
16. Sema3A:Nrp-1:PlexinA:Fyn + Cdk5:p35 + ATP is converted to ADP + Sema3A:Nrp-1:PlexinA:Fyn:pCdk5 (catalysed by Sema3A:Nrp-1:PlexinA:Fyn; Reactome REACT_19393; Cdk5:p53 complex is recruited to the growth cone by associating with active Fyn. Fyn promotes the kinase activity of Cdk5 by phosphorylating Cdk5 on tyrosine residue 15. Activation of Cdk5 by Fyn via Tyr15 phosphorylation might facilitate suppression of Rac-PAK signaling downstream of PlexinA. Cyclin-dependent kinase 5 (Cdk5), a member of the serine/threonine kinase Cdk family, is complexed with p35 a neuron specific activator of Cdk5. The complex Cdk5:p35 is required for neurite outgrowth and cortical lamination.)
17. Sema3A:Nrp-1:PlexinA:Fyn:pCdk5 + CRMP's tetramers + ATP is converted to ADP + Sema3A:Nrp-1:PlexinA:Fyn:Cdk5:pCRMP's (catalysed by Sema3A:Nrp-1:PlexinA:Fyn:pCdk5; Reactome REACT_19285; Cdk5:p35 complex is associated with Plexin-A through the actived form of Fyn. CRMPs are the downstream substrates for Cdk5. Cdk5 phosphorylates serine 522 of CRMPs. Phosphorylation of CRMPs mediates the Sema3A induced growth cone collapse. Collapsin response mediator proteins (CRMPs) are five homologous cytosolic phosphoproteins (CRMP1–5) involved in neuronal differentiation and axonal guidance. These members oligomerize and exist as tetramers.; PMID 17607942, 12372285, 14685275)
18. Sema3A:Nrp-1:PlexinA:Fyn:Cdk5:pCRMP's + ATP is converted to ADP + Sema3A:Nrp-1:PlexinA:Fyn:Cdk5:pCRMP's (catalysed by GSK3B; Reactome REACT_19321; The phosphorylation of CRMPs at Ser522 allows the subsequent phosphorylation of CRMP1, CRMP2 and CRMP4 at Ser518, Thr509, and Thr514 mediated by serine/threonine kinase GSK3beta. Phosphorylation of CRMP by GSK3beta results in decreased CRMP affinity for beta-tubulin and changes in microtubule dynamics.; PMID 17607942, 15652488, 15676027)
19. Sema3A:NRP-1:pPlexin-A:Fyn:Fes + CRMP's tetramers + ATP is converted to ADP + Sema3A:NP-1:Plexin-A:Fes:CRMP (catalysed by Sema3A:NRP-1:pPlexin-A:Fyn:Fes; Reactome REACT_19161; Fes bound to Plexin-A is able to phosphorylate all five forms of CRMP, though neither specific sites nor the consequence of tyrosine phosphorylation in CRMP's have yet been investigated directly.; PMID 12093729, 17607942, 17607944)
20. Sema4D:pPlexin-B1:Met + Rnd1-GTP is converted to Sema4D:pPlexin-B1:Met:Rnd1 (Reactome REACT_19382; Rnd1 is constitutively active and stably associates with Plexin-B1 and regulates the R-Ras GAP activity of the C1 and C2 domains of the Plexin-B1 cytoplasmic tail. These domains interact with each other and in this closed conformation cannot associate with active R-Ras-GTP. Rnd1 binds to the region between C1 and C2 domains and disrupts this interaction, allowing the receptor to associate with GTP-bound R-Ras.; PMID 12730235)
21. Sema4D:pPlexin-B1:Met + RAC1-GTP is converted to Sema4D:pPlexin-B1:Met:RAC1-GTP (Reactome REACT_19354; The cytoplasmic tails of plexins have two domains, C1 and C2, which are highly conserved and act as GAP for small GTPases like Rac1. Active Rac1 binds directly to a binding domain of Plexin-B1 in the linker region between C1 and C2. The functional consequence of the plexin-B1/Rac interaction is not understood but this binding might sequester Rac1 away from p21-activated kinase (PAK). Plexin-B1 can compete with PAK for binding to active Rac and this competition results in the ability of plexin-B1 to inhibit Rac-induced PAK activation.; PMID 11937491, 11035813)
22. ARHGAP35 + Sema4D:pPlexin-B1:Met:Rnd1 is converted to Sema4D:Plexin-B1:p190RhoGAP:Rac:Rnd1 (Reactome REACT_19356; Plexin-B1 can mediate inhibition of RhoA via the Sema4D-dependent recruitment of p190RhoGAP into the semaphorin receptor complex.; PMID 16188938)
23. Sema4D:pPlexin-B1:ErbB2:Rac1:Rnd1 + LARG and PDZ-RhoGEF is converted to Sema4D:Plexin-B1:Rac-Rnd1:LARG/PDZ-RhoGEF (Reactome REACT_19153; Plexin-B1 activates RhoA and induces growth cone collapse and and cytoskeletal reorganization through Rho-specific guanine nucleotide exchange factors PDZ-RhoGEF and leukemia-associated RhoGEF (LARG). Plexin-B1 directly interacts with PDZ-RhoGEF through its c-terminal PDZ domain binding motif. It has been suggested that Rnd1, which binds to the cytoplasmic part of plexin-B1, can promote the interaction between plexin-B1 and PDZ-RhoGEF. The PDZ domain of LARG is directly involved in the interaction with the c-terminal sequence of Plexin-B1.; PMID 15210733, 12196628, 12730235, 12220504)
24. PLXND1 + SEMA3E is converted to SEMA3A:PLXND1 (Reactome REACT_19273; SEMA3E binds to neither neuropilin but instead binds directly to plexin-D1. This interaction controls endothelial cell positioning and the patterning of the developing vasculature.; PMID 15550623)
25. SEMA4A + PLXND1 is converted to SEMA4A:PLXND1 (Reactome REACT_19408; Sema4A binds plexinD1 to inhibit angiogenesis. Sema4A–plexinD1 interactions modulate VEGF-mediated endothelial cell migration and proliferation at the intracellular level by suppressing VEGF–VEGFR2-induced activation of Rac1, Akt and integrins.; PMID 17318185)
26. PLXNB3 + SEMA5A is converted to SEMA5A:PLXNB3 (Reactome REACT_19322; Sema5s have been implicated in invasive growth, vascular patterning and axon guidance. Plexin-B3 is the specific and high-affinity receptor for Sema5A, and their interaction triggers the collapsing response.; PMID 15218527)
27. ROCK + RhoA/B/C:GTP is converted to Activated ROCK:RhoA/B/C:GTP (Reactome REACT_19389; Rho-associated, coiled-coil containing protein kinases (ROCKs) are primarily known as downstream effectors of Rho, but they can also be activated by arachidonic acid, which binds to the pleckstrin homology domain, releasing an autoinhibitory loop within ROCK allowing catalytic activity. Multiple targets of ROCK contribute to the stabilization of actin filaments and the generation of actin-myosin contractile force.; PMID 8617235)
28. SEMA7A + PLXNC1 is converted to SEMA7A:PLXNC1 (Reactome REACT_19190; Sema7A signals through two unrelated receptors, an RGD-dependent alpha1beta1-integrin and a member of the plexin family, plexinC1. Sema7A-plexinC1 interactions have been implicated in immune system function and also participate in neuronal network formation.; PMID 10520995)
29. HSP-90 + LIMK1 is converted to pLIMK dimer:HSP-90 (Reactome REACT_19307; After phosphorylation on Thr 508, LIMK undergoes homodimerization. Homodimer formation is promoted by the binding of heat shock protein 90 (Hsp90) to a short sequence in the kinase domain of LIMKs. LIMKs are further phosphorylated after homodimer formation and transphosphorylation of the kinase domain.; PMID 16641196, 17188549)
30. PTPRC + SEMA4D is converted to SEMA4D:PTPRC (Reactome REACT_19295; SEMA4D also associates with CD45, a cell surface protein tyrosine phosphatase (PTP) considered a key molecule in the T-cell receptor (TCR) activation process.; PMID 8955171, 10648410)
31. Integrin alpha1beta1 + SEMA7A is converted to SEMA7A:Integrin alpha1beta1 (Reactome REACT_19139; Sema7A has a RGD-motif in the extracellular region and interacts with alpha1beta1 integrin in both olfactory nerves and monocytes/macrophages. This interaction stimulates cytokine production in monocytes and macrophages, and is critical for the effector phase of the inflammatory immune response.)
32. CD72 + SEMA4D is converted to SEMA4D:CD72 (Reactome REACT_19336; In the immune system, Sema4D/CD100 binds CD72 to mediate B-cell-B-cell, B-cell-T-cell and T-cell-dendritic cell interactions and there by regulates B-cell and T-cell activation. In B-cells, this interaction directs the dissociation of SHP-1 from the CD72 cytoplasmic domain and enhances their activation.; PMID 12882840, 11114375)
33. NRP1:PlexinA1-4:FYN + Sema3A dimer is converted to Sema3A:Nrp-1:PlexinA:Fyn (Reactome REACT_19368; PlexinA1 and A2 are constitutively bound to the src family tyrosine kinase, Fyn. Stimulation with Sema3A causes Fyn activation and leads to the recruitment of Cdk5 into the complex.)
34. Plexin-A1-4:FYN + NRP1 + FARP2 is converted to NRP1:PlexinA1-4:FARP2:FYN (Reactome REACT_19128; The best characterized receptors for mediating semaphorin signaling are members of the neuropilin and plexin families of transmembrane proteins. Neuropilins form complexes with Plexin-A which in turn can act as a signaling moiety. Also, when complexed with neuropilin-1, plexin-A1 can associate directly with the FERM domain containing guanine nucleotide exchange factor (GEF) FARP2. FARP2 exerts GEF activity for Rac but not Cdc42 and Rho.)
35. SEMA6A + PLXNA2,PLXNA4 is converted to SEMA6A:PLXNA2,PLXNA4 (Reactome REACT_19345; Sema6A binds plexinA2 and plexinA4 to establish lamina-restricted axon projection in the hippocampus.)
36. PLXNA1:TREM2:DAP12 + SEMA6D is converted to SEMA6D:PLXNA1:TREM2:DAP12 (Reactome REACT_19177; Plexin-A1 is a receptor for the transmembrane semaphorin, Sema6D. Plexin-A1 associates with the triggering receptor expressed on myeloid cells-2 (Trem-2), linking semaphorin-signalling to the immuno-receptor tyrosine-based activation motif (ITAM)-bearing adaptor protein, DAP12.; PMID 16715077)
37. Sema3A:NRP-1:pPlexin-A:Fyn:Fes + RAC1-GTP is converted to Sema3A:Nrp-1:pPlexinA:Fyn:Fes:Rac-1-GTP (Reactome REACT_19160; Active Rac1 associates directly with Plexin-A1 in the linker region separating Plexin-A1's cytoplasmic GAP domains. Rac1 association relieves an inhibitory intramolecular interaction between the two Plexin-A1 GAP domains C1 and C2.)
38. Sema3A:Nrp-1:pPlexinA:Fyn:Fes:Rac-1-GTP + Rnd1-GTP is converted to Sema3A:Nrp-1:pPlexinA:Fyn:Fes:Rac-1-GTP:Rnd1 (Reactome REACT_19337; Binding of Sema3A to the Neuropilin-1-Plexin-A receptor complex results in the recruitment of Rnd1 to the cytoplasmic linker region of Plexin-A. Rnd1 activates the cytoplasmic GTPase signaling domain of Plexin-A.)
39. R-Ras-GTP is converted to R-Ras-GDP + Pi (catalysed by Sema4D:pPlexin-B1:Met:Rnd1; Reactome REACT_19120; Plexin-B1 functions as an R-Ras GTPase-activating protein (GAP) and directly and specifically down regulates R-Ras activity in response to Sema4D, inducing growth cone collapse. R-Ras inactivation promotes PI3K and Akt inactivation followed by GSK-3beta activation and CRMP inactivation. R-Ras inactivation also inhibits cell migration by regulating beta1 integrin activity.; PMID 16799460, 16702230)
40. R-Ras-GTP is converted to Pi + R-Ras-GDP (catalysed by Sema3A:Nrp-1:pPlexinA:Fyn:Fes:Rac-1-GTP:Rnd1; Reactome REACT_19117; Plexin-A's are GAPs for the Ras family GTPase R-Ras. On stimulation with Rnd-1, plexin-A directly and specifically down regulates R-Ras activity. R-Ras activity is critical for PI3K activation and ECM-mediated beta1 integrin activation and cell migration. Inactivation of R-Ras by Sema3A/Plexin-A1 reduces integrin-mediated adhesions. It has been suggested that the final step in the Sema3A repulsive signaling pathway is inhibition of integrin activity. Reduced integrin activity allows detachment from the substratum and subsequent cell retraction.)

Also drawn, without a connecting line: SEMA4D; ERBB2:PLXNB1 complex; PLXNB1:ERBB2 complex; GTP [cytosol]:RND1 complex; GTP [cytosol]:RND1:ARHGEF11:ARHGEF12 complex; GDP [plasma membrane]:RHOA:RHOB:RHOC complex; GTP [plasma membrane]:RHOA:RHOB:RHOC complex; GTP [plasma membrane]:RHOA:RHOB:RHOC:ROCK1:ROCK2 complex; MYH10:MYH14:MYH9:MYH11:MYL6:MYL9:MYL12B complex; MYH10:MYH14:MYH9:MYH11:MYL6:MYL12B:MYL9 complex; C-MET:PLXNB1 complex; RAC1:GTP [cytosol] complex; RND1:GTP [cytosol] complex; GTP [plasma membrane]:RRAS complex; GDP [plasma membrane]:RRAS complex; C-MET:PLXNB1:ARHGAP35 complex; RHOA:Mg2+ [plasma membrane]:GTP [plasma membrane] complex; RHOA:Mg2+ [plasma membrane]:GDP [plasma membrane] complex; PLXNA1:PLXNA2:PLXNA3:PLEX2 (PLXNA4):FYN complex; PLXNA1:PLXNA2:PLXNA3:PLEX2 (PLXNA4):FYN:FARP2 [cytosol]:NRP1 complex; SEMA3A; PLXNA1:PLXNA2:PLXNA3:PLEX2 (PLXNA4):FYN:NRP1 complex; FES; RAC1:GDP [cytosol] complex; RND1; PIP5K1C:TLN1 complex; FARP2 [cytosol]:PIP5K1C complex; PAK1:PAK2 complex; RAC1:GTP [cytosol]:PAK1:PAK2 complex; HSP90AA1:HSP90AB1:LIMK1 complex; LIMK1; CFL1; CDK5:CDK5R1 complex; PLXNA1:PLXNA2:PLXNA3:PLEX2 (PLXNA4) complex; FYN; CDK5:CDK5R1:NRP1 complex; CRMP1:DPYSL2:DPYSL3:DPYSL4:DPYSL5 complex; CRMP1:DPYSL2:DPYSL4:DPYSL3:DPYSL5:NRP1 complex; CRMP1:DPYSL2:DPYSL4:DPYSL3:DPYSL5 complex; CD72:SEMA4D complex; PTPRC:SEMA4D complex; PLXND1:SEMA3E complex; SEMA4A:PLXND1 complex; SEMA5A:PLXNB3 complex; PLXNA2:PLEX2 (PLXNA4):SEMA6A complex; PLXNA1; TREM2; TYROBP; TYROBP:SEMA6D complex; PLXNC1:SEMA7A complex; ITGB1:ITGA1 complex; ITGB1:ITGA1:SEMA7A complex

Genes and proteins (62): SEMA4D, ERBB2, PLXNB1, RND1, ARHGEF11, ARHGEF12, RHOA, RHOB, RHOC, ROCK1, ROCK2, MYH10, MYH14, MYH9, MYH11, MYL6, MYL9, MYL12B, MET, RAC1, RRAS, ARHGAP35, FARP2, PLXNA1, PLXNA2, PLXNA3, PLXNA4, FYN, NRP1, SEMA3A, FES, PIP5K1C, TLN1, PAK1, PAK2, LIMK1, HSP90AA1, HSP90AB1, CFL1, CDK5, CDK5R1, CRMP1, DPYSL2, DPYSL3, DPYSL4, DPYSL5, CD72, PTPRC, PLXND1, SEMA3E, SEMA4A, PLXNB3, SEMA5A, SEMA6A, TREM2, TYROBP, SEMA6D, SEMA7A, PLXNC1, ITGB1, ITGA1, GSK3B

Metabolites: ATP (CHEBI:15422), ADP (CHEBI:16761), GTP [cytosol] (CHEBI:15996), GDP [plasma membrane] (CHEBI:17552), GTP (CHEBI:15996), GDP (CHEBI:17552), GTP [plasma membrane] (CHEBI:15996), Pi (CHEBI:18367), Mg2+ [plasma membrane] (CHEBI:18420), GDP [cytosol] (CHEBI:17552)

Diagram labels: SEMA4D dimer [plasma membrane]; Sema4D:Plexin-B1:Rac-Rnd1:LARG/PDZ-RhoGEF [plasma membrane]; RhoA/B/C:GTP [plasma membrane]; Smooth muscle/non-muscle myosin 2 regulatory light chains [cytosol]; Sema4D:pPlexin-B1:Met:RAC1-GTP [plasma membrane]; pPlexin-B1:Met [plasma membrane]; Plexin-A1-4:FYN:FARP2 [plasma membrane]; Sema3A dimer [extracellular region]; Sema3A:Nrp-1:pPlexinA:Fyn:Fes:Rac-1-GTP [plasma membrane]; Sema3A:NRP-1:pPlexin-A:fyn [plasma membrane]; R-Ras-GDP [plasma membrane]; NRP1:p-Plexin-A1-4:FYN [plasma membrane]; pCofilin: Active LIMK-1 [cytosol]; Cdk5:p35 [cytosol]; CRMP's 1-5 [cytosol]; p-CRMP tetramers [cytosol]; pCdk5:p35 [cytosol]; pCRMP's tertramers (Y499) [cytosol]; SEMA6A:PLXNA2,PLXNA4 [plasma membrane]; Integrin alpha1beta1 [plasma membrane]; Sema4D:pPlexin-B1:Met [plasma membrane]; Plexin-A1-4:FYN [plasma membrane]; p-Plexin-A1-4 [plasma membrane]; Cdk5 phosphorylated CRMP1-5 [cytosol]; Fes phosphorylated CRMP's 1-5 [cytosol]; PLXNA2,PLXNA4 [plasma membrane]; Sema4D:pPlexin-B1:ErbB2:Rac1:Rnd1 [plasma membrane]; Sema3A:NRP-1:pPlexin-A:Fyn:Fes [plasma membrane]; Active LIMK1 [cytosol]; Plexin-B1:ErbB2 [plasma membrane]; RhoA/B/C [plasma membrane]; Plexin-A1-4 [plasma membrane]; Sema3A:Nrp-1:PlexinA:Fyn:pCdk5 [plasma membrane]; pCRMP's tetramers (S522,S518,T509,T514) [cytosol]; RAC1-GTP [cytosol]; PIP5K1gamma:Talin-1 [cytosol]; SEMA7A:Integrin alpha1beta1 [plasma membrane]; SEMA4D:pPlexin-B1:ErbB2 complex [plasma membrane]; Phospho-activated smooth muscle/non-muscle myosin 2 [cytosol]; GSK3beta phosphorylated CRMP's 1-5 [cytosol]; RhoA (Mg cofactor):GTP [plasma membrane]; NRP1:PlexinA1-4:FYN [plasma membrane]; Sema3A:Nrp-1:PlexinA:Fyn:Cdk5:pCRMP's [plasma membrane]; Smooth muscle/non-muscle myosin 2 heavy chains [cytosol]; R-Ras-GTP [plasma membrane]; PLXNA1:TREM2:DAP12 [plasma membrane]; FARP2:PIP5KIgamma [cytosol]; NRP1:PlexinA1-4:FYN:pCdk5:p53 [plasma membrane]; SEMA4D:CD72 [plasma membrane]; Activated ROCK:RhoA/B/C:GTP [plasma membrane]; pPlexin-B1:ErbB2 [plasma membrane]; PlexinA1-4:FYN:pCdk5:p53 [plasma membrane]; DAP12:TRIM2 [plasma membrane]; RhoA (Mg cofactor):GDP [plasma membrane]; PAK homodimer [cytosol]; NRP1:PlexinA1-4:FYN:Cdk5:p53:p-CRMP tetramers [plasma membrane]; SEMA4D:PTPRC [plasma membrane]; PAK [cytosol]; Rnd1-GTP [cytosol]; DAP12 dimer [plasma membrane]; VAV1 Rho/Rac effectors:GTP [cytosol]; PlexinA1-4:FYN:Cdk5:p53:p-CRMP tetramers [plasma membrane]; p-2Y-PAK [cytosol]; Phosphorylated smooth muscle/non-muscle myosin 2 regulatory light chains [cytosol]; Sema3A:NP-1:Plexin-A:Fes:CRMP [plasma membrane]; Sema4D:pPlexin-B1:Met:Rnd1 [plasma membrane]; Sema4D:Plexin-B1:p190RhoGAP:Rac:Rnd1 [plasma membrane]; Sema3A:Nrp-1:PlexinA:Rac1-GTP:PAK [plasma membrane]; SEMA6D:PLXNA1:TREM2:DAP12 [plasma membrane]; Sema3A:Nrp-1:Plexin A:Fyn [plasma membrane]; SEMA3A:PLXND1 [plasma membrane]; LARG and PDZ-RhoGEF [cytosol]; Nrp-1:PlexinA:Fyn:Cdk5:pCRMP's (S522,S518,T509,T514) [plasma membrane];
Sema3A:Nrp-1:PlexinA:Rac1-GTP:pPAK [plasma membrane]; NRP1:Plexin-A1-4:FYN [plasma membrane]; pLIMK dimer:HSP-90 [cytosol]; Sema3A:Nrp-1:PlexinA:Fyn [plasma membrane]; Fyn:pCdk5:p53 [cytosol]; ROCK [cytosol]; HSP-90 [cytosol]; PlexinA1-4:FYN:CDK5:p-CRMPs (S522,S518,T509,T514) [plasma membrane]; Plexin-B1:Met [plasma membrane]; RhoA,B,C:GDP [plasma membrane]; RAC1-GDP [cytosol]; SEMA4A:PLXND1 [plasma membrane]; Smooth muscle/non-muscle myosin II [cytosol]; Sema3A:Nrp-1:pPlexinA:Fyn:Fes:Rac-1-GTP:Rnd1 [plasma membrane]; CRMP's tetramers [cytosol]; SEMA5A:PLXNB3 [plasma membrane]; NRP1:PlexinA1-4:FARP2:FYN [plasma membrane]; SEMA7A:PLXNC1 [plasma membrane]
Notes on components:
- ROCK: ROCK I (alternatively called ROK ?) and ROCK II (also known as Rho kinase or ROK ?) were originally isolated as RhoA-GTP interacting proteins. The kinase domains of ROCK I and ROCK II are 92% identical, and so far there is no evidence that they phosphorylate different substrates. RhoA, RhoB, and RhoC associate with and activate ROCK but other GTP-binding proteins can be inhibitors, e.g. RhoE, Rad and Gem. PDK1 kinase promotes ROCK I activity not through phosphorylation but by blocking RhoE association. PLK1 can phosphorylate ROCK II and this enhances the effect of RhoA. Arachidonic acid can activate ROCK independently of Rho.
- Smooth muscle/non-muscle myosin II: Class 2 myosins are a set of protein complexes that bind actin and hydrolyse ATP, acting as molecular motors. They consist of two myosin heavy chains , two essential light chains and two regulatory light chains (MRLCs). Smooth muscle and non-muscle myosin isoforms are a subset of Class 2 myosin complexes. The nomenclature for isoforms is misleading, as non-muscle isoforms can be found in smooth muscle. The 4 smooth muscle isoforms all have heavy chains encoded by MYH11. The non-muscle isoforms have heavy chains encoded by MYH9, MYH10 or MYH14 (NMHC-IIA, B and C). The essential light chain (LC17) common to smooth and non-muscle isoforms is encoded by MYL6. The regulatory light chain (LC20) is encoded by either MYL9, giving a slightly more basic protein that is referred to as the smooth muscle LC20 isoform, and MRLC2, giving a more acidic isoform referred to as the non-muscle LC20 isoform. Class 2 myosins play a crucial role in a variety of cellular processes, including cell migration, polarity formation, and cytokinesis.
- Phospho-activated smooth muscle/non-muscle myosin 2: Nonmuscle myosin II (NMM2) is an actin-based motor protein that plays a crucial role in a variety of cellular processes, including cell migration, polarity formation, and cytokinesis. NMM2 consists of two myosin heavy chains encoded by MYH9, MYH10 or MYH14 (NMHC-IIA, B and C), two copies of MYL6 essential light chain protein, and two regulatory light chains (MRLCs), MYL9 and MYLC2B. Myosin II activity is stimulated by phosphorylation of MRLC. Diphosphorylation at Thr-19 and Ser-20 increases both actin-activated Mg2+ ATPase activity and the stability of myosin II filaments; monophosphorylation at Ser-20 is less effective. Kinases responsible for the phosphorylation include myosin light chain kinase (MLCK), ROCK kinase, citron kinase, myotonic dystrophy kinase-related CDC42-binding protein kinase, and Zipper-interacting protein (ZIP) kinase. ROCK activity has been shown to regulate MRLC phosphorylation by directly mono- (Amano et al., 1996) or di- (Ueda et al., 2002) phosphorylating MRLC.
- DPYSL4: CRMP-3 does not have the conserved serine 522 and based on similarity serine 544 may be phosphorylated upon sema3A stimulation.
References:
- Dickson BJ. Molecular mechanisms of axon guidance. . PMID 12471249
- Pasterkamp RJ, Kolodkin AL. Semaphorin junction: making tracks toward neural connectivity. . PMID 12593985
- Zhou Y, Gunput RA, Pasterkamp RJ. Semaphorin signaling: progress made and promises ahead. . PMID 18374575
- Pasterkamp RJ, Verhaagen J. Semaphorins in axon regeneration: developmental guidance molecules gone wrong? . PMID 16939971
- Koncina E, Roth L, Gonthier B, Bagnard D. Role of semaphorins during axon growth and guidance. . PMID 18269210
- Swiercz JM, Worzfeld T, Offermanns S. ErbB-2 and met reciprocally regulate cellular signaling via plexin-B1. . PMID 18025083
- Swiercz JM, Kuner R, Offermanns S. Plexin-B1/RhoGEF-mediated RhoA activation involves the receptor tyrosine kinase ErbB-2. . PMID 15210733
- Aurandt J, Vikis HG, Gutkind JS, Ahn N, Guan KL. The semaphorin receptor plexin-B1 signals through a direct interaction with the Rho-specific nucleotide exchange factor, LARG. . PMID 12196628
- Oinuma I, Katoh H, Harada A, Negishi M. Direct interaction of Rnd1 with Plexin-B1 regulates PDZ-RhoGEF-mediated Rho activation by Plexin-B1 and induces cell contraction in COS-7 cells. . PMID 12730235
- Hirotani M, Ohoka Y, Yamamoto T, Nirasawa H, Furuyama T, Kogo M, Matsuya T, Inagaki S. Interaction of plexin-B1 with PDZ domain-containing Rho guanine nucleotide exchange factors. . PMID 12220504
- Ishizaki T, Maekawa M, Fujisawa K, Okawa K, Iwamatsu A, Fujita A, Watanabe N, Saito Y, Kakizuka A, Morii N, Narumiya S. The small GTP-binding protein Rho binds to and activates a 160 kDa Ser/Thr protein kinase homologous to myotonic dystrophy kinase. . PMID 8617235
- Ohashi K, Nagata K, Maekawa M, Ishizaki T, Narumiya S, Mizuno K. Rho-associated kinase ROCK activates LIM-kinase 1 by phosphorylation at threonine 508 within the activation loop. . PMID 10652353
- Sumi T, Matsumoto K, Nakamura T. Specific activation of LIM kinase 2 via phosphorylation of threonine 505 by ROCK, a Rho-dependent protein kinase. . PMID 11018042
- Giordano S, Corso S, Conrotto P, Artigiani S, Gilestro G, Barberis D, Tamagnone L, Comoglio PM. The semaphorin 4D receptor controls invasive growth by coupling with Met. . PMID 12198496
- Vikis HG, Li W, Guan KL. The plexin-B1/Rac interaction inhibits PAK activation and enhances Sema4D ligand binding. . PMID 11937491
- Vikis HG, Li W, He Z, Guan KL. The semaphorin receptor plexin-B1 specifically interacts with active Rac in a ligand-dependent manner. . PMID 11035813
- Ito Y, Oinuma I, Katoh H, Kaibuchi K, Negishi M. Sema4D/plexin-B1 activates GSK-3beta through R-Ras GAP activity, inducing growth cone collapse. . PMID 16799460
- Oinuma I, Katoh H, Negishi M. Semaphorin 4D/Plexin-B1-mediated R-Ras GAP activity inhibits cell migration by regulating beta(1) integrin activity. . PMID 16702230
- Barberis D, Casazza A, Sordella R, Corso S, Artigiani S, Settleman J, Comoglio PM, Tamagnone L. p190 Rho-GTPase activating protein associates with plexins and it is required for semaphorin signalling. . PMID 16188938
- Raper JA. Semaphorins and their receptors in vertebrates and invertebrates. . PMID 10679438
- Toyofuku T, Yoshida J, Sugimoto T, Zhang H, Kumanogoh A, Hori M, Kikutani H. FARP2 triggers signals for Sema3A-mediated axonal repulsion. . PMID 16286926
- Nakamura F, Kalb RG, Strittmatter SM. Molecular basis of semaphorin-mediated axon guidance. . PMID 10934324
- Halloran MC, Wolman MA. Repulsion or adhesion: receptors make the call. . PMID 16930978
- Ling K, Doughman RL, Firestone AJ, Bunce MW, Anderson RA. Type I gamma phosphatidylinositol phosphate kinase targets and regulates focal adhesions. . PMID 12422220
- Whitford KL, Ghosh A. Plexin signaling via off-track and rho family GTPases. . PMID 11604131
- Gatti A, Huang Z, Tuazon PT, Traugh JA. Multisite autophosphorylation of p21-activated protein kinase gamma-PAK as a function of activation. . PMID 10075701
- Chong C, Tan L, Lim L, Manser E. The mechanism of PAK activation. Autophosphorylation events in both regulatory and kinase domains control activity. . PMID 11278486
- Aizawa H, Wakatsuki S, Ishii A, Moriyama K, Sasaki Y, Ohashi K, Sekine-Aizawa Y, Sehara-Fujisawa A, Mizuno K, Goshima Y, Yahara I. Phosphorylation of cofilin by LIM-kinase is necessary for semaphorin 3A-induced growth cone collapse. . PMID 11276226
- Edwards DC, Sanders LC, Bokoch GM, Gill GN. Activation of LIM-kinase by Pak1 couples Rac/Cdc42 GTPase signalling to actin cytoskeletal dynamics. . PMID 10559936
- Li R, Soosairajah J, Harari D, Citri A, Price J, Ng HL, Morton CJ, Parker MW, Yarden Y, Bernard O. Hsp90 increases LIM kinase activity by promoting its homo-dimerization. . PMID 16641196
- Bernard O. Lim kinases, regulators of actin dynamics. . PMID 17188549
- Bernard O, Ganiatsas S, Kannourakis G, Dringen R. Kiz-1, a protein with LIM zinc finger and kinase domains, is expressed mainly in neurons. . PMID 7848918
- Schmidt EF, Strittmatter SM. The CRMP family of proteins and their role in Sema3A signaling. . PMID 17607942
- Sasaki Y, Cheng C, Uchida Y, Nakajima O, Ohshima T, Yagi T, Taniguchi M, Nakayama T, Kishida R, Kudo Y, Ohno S, Nakamura F, Goshima Y. Fyn and Cdk5 mediate semaphorin-3A signaling, which is involved in regulation of dendrite orientation in cerebral cortex. . PMID 12372285
- Deo RC, Schmidt EF, Elhabazi A, Togashi H, Burley SK, Strittmatter SM. Structural bases for CRMP function in plexin-dependent semaphorin3A signaling. . PMID 14685275
- Yoshimura T, Kawano Y, Arimura N, Kawabata S, Kikuchi A, Kaibuchi K. GSK-3beta regulates phosphorylation of CRMP-2 and neuronal polarity. . PMID 15652488
- Uchida Y, Ohshima T, Sasaki Y, Suzuki H, Yanai S, Yamashita N, Nakamura F, Takei K, Ihara Y, Mikoshiba K, Kolattukudy P, Honnorat J, Goshima Y. Semaphorin3A signalling is mediated via sequential Cdk5 and GSK3beta phosphorylation of CRMP2: implication of common phosphorylating mechanism underlying axon guidance and Alzheimer's disease. . PMID 15676027
- Mitsui N, Inatome R, Takahashi S, Goshima Y, Yamamura H, Yanagi S. Involvement of Fes/Fps tyrosine kinase in semaphorin3A signaling. . PMID 12093729
- Ahmed A, Eickholt BJ. Intracellular kinases in semaphorin signaling. . PMID 17607944
- Gu C, Yoshida Y, Livet J, Reimert DV, Mann F, Merte J, Henderson CE, Jessell TM, Kolodkin AL, Ginty DD. Semaphorin 3E and plexin-D1 control vascular pattern independently of neuropilins. . PMID 15550623
- Toyofuku T, Yabuki M, Kamei J, Kamei M, Makino N, Kumanogoh A, Hori M. Semaphorin-4A, an activator for T-cell-mediated immunity, suppresses angiogenesis via Plexin-D1. . PMID 17318185
- Artigiani S, Conrotto P, Fazzari P, Gilestro GF, Barberis D, Giordano S, Comoglio PM, Tamagnone L. Plexin-B3 is a functional receptor for semaphorin 5A. . PMID 15218527
- Takegahara N, Takamatsu H, Toyofuku T, Tsujimura T, Okuno T, Yukawa K, Mizui M, Yamamoto M, Prasad DV, Suzuki K, Ishii M, Terai K, Moriya M, Nakatsuji Y, Sakoda S, Sato S, Akira S, Takeda K, Inui M, Takai T, Ikawa M, Okabe M, Kumanogoh A, Kikutani H. Plexin-A1 and its interaction with DAP12 in immune responses and bone homeostasis. . PMID 16715077
- Tamagnone L, Artigiani S, Chen H, He Z, Ming GI, Song H, Chedotal A, Winberg ML, Goodman CS, Poo M, Tessier-Lavigne M, Comoglio PM. Plexins are a large family of receptors for transmembrane, secreted, and GPI-anchored semaphorins in vertebrates. . PMID 10520995
- Herold C, Elhabazi A, Bismuth G, Bensussan A, Boumsell L. CD100 is associated with CD45 at the surface of human T lymphocytes. Role in T cell homotypic adhesion. . PMID 8955171
- Billard C, Delaire S, Raffoux E, Bensussan A, Boumsell L. Switch in the protein tyrosine phosphatase associated with human CD100 semaphorin at terminal B-cell differentiation stage. . PMID 10648410
- Ishida I, Kumanogoh A, Suzuki K, Akahani S, Noda K, Kikutani H. Involvement of CD100, a lymphocyte semaphorin, in the activation of the human immune system via CD72: implications for the regulation of immune and inflammatory responses. . PMID 12882840
- Kumanogoh A, Watanabe C, Lee I, Wang X, Shi W, Araki H, Hirata H, Iwahori K, Uchida J, Yasui T, Matsumoto M, Yoshida K, Yakura H, Pan C, Parnes JR, Kikutani H. Identification of CD72 as a lymphocyte receptor for the class IV semaphorin CD100: a novel mechanism for regulating B cell signaling. . PMID 11114375